A human disease entry

Genes
* ELFN1 (extracellular leucine rich repeat and fibronectin type III domain containing 1)

Name of this disease: Dursun-Ozgul neurodevelopmental syndrome
KEGG disease H03001
Category: Congenital malformation

Dursun-Ozgul neurodevelopmental syndrome (DONDS) is a novel autosomal recessive  syndrome characterized by developmental and epileptic encephalopathy, autistic features, pyramidal signs, joint laxity, and dysmorphic features. It has been reported that mutations in ELFN1 cause this syndrome. ELFN1 encodes extracellular LRR fibronectin containing-1 protein which functions as protein phosphatase inhibitor and has an important role in synapse formation and differentiation.

Classification
* Human diseases in ICD-11 classification > 20 Developmental anomalies > LD90  Conditions with disorders of intellectual development as a relevant clinical feature

Cross-references
* ICD-11: LD90.Y
* OMIM: 621344

References
* Dore R et al. ELFN1 deficiency: The mechanistic basis and phenotypic spectrum of a neurodevelopmental disorder with epilepsy. Genet Med 27:101506 (2025) doi:10.1016/j.gim.2025.101506
* Dursun A et al. Biallelic mutations in ELFN1 gene associated with developmental and epileptic encephalopathy and joint laxity. Eur J Med Genet 64:104340 (2021) doi:10.1016/j.ejmg.2021.104340
